Left side:
- a 5'-end (N(7)-methyl 5'-triphosphoguanosine)-(N(6),2'-O-dimethyladenosine) in U6 snRNA: GENERIC:15030; reactive part 5'-(N(7)-methyl 5'-triphosphoguanosine)-N(6),2'-O-dimethyladenosine residue (CHEBI:85959)
- 2-oxoglutarate [2-oxoglutarate(2−)]: CHEBI:16810; formula C5H4O5, charge -2; SMILES O=C([O-])CCC(=O)C(=O)[O-]
- O2 [dioxygen]: CHEBI:15379; formula O2, charge 0; SMILES O=O
Right side:
- a 5'-end (N(7)-methyl 5'-triphosphoguanosine)-(2'-O-methyladenosine) in U6 snRNA: GENERIC:15031; reactive part 5'-(N(7)-methyl 5'-triphosphoguanosine)-2'-O-methyladenosine residue (CHEBI:85958)
- formaldehyde: CHEBI:16842; formula CH2O, charge 0; SMILES C=O
- succinate [succinate(2−)]: CHEBI:30031; formula C4H4O4, charge -2; SMILES O=C([O-])CCC(=O)[O-]
- CO2 [carbon dioxide]: CHEBI:16526; formula CO2, charge 0; SMILES O=C=O
Reaction SMILES (left to right): *O[C@H]1[C@@H](OC)[C@H](N2/C=N\C3=C2N=CN=C3NC)O[C@@H]1COP(=O)([O-])OP(=O)([O-])OP(=O)([O-])OC[C@H]1O[C@@H](N2C=[N+](C)C3=C2N=C(N)NC3=O)[C@H](O)[C@@H]1O.O=C([O-])CCC(=O)C(=O)[O-].O=O>>*O[C@H]1[C@@H](OC)[C@H](N2/C=N\C3=C2N=CN=C3N)O[C@@H]1COP(=O)([O-])OP(=O)([O-])OP(=O)([O-])OC[C@H]1O[C@@H](N2C=[N+](C)C3=C2N=C(N)NC3=O)[C@H](O)[C@@H]1O.[H]C([H])=O.O=C([O-])CCC(=O)[O-].O=C=O
Status: approved, chemically balanced.

Enzymes curated in Swiss-Prot (6 proteins, 6 organisms):
- Homo sapiens (Human): FTO, Alpha-ketoglutarate-dependent dioxygenase FTO (Q9C0B1; experimental; PMID:30197295)
- Canis lupus familiaris (Dog) (Canis familiaris): FTO, Alpha-ketoglutarate-dependent dioxygenase FTO (F1PLN3; by similarity)
- Mus musculus (Mouse): Fto, Alpha-ketoglutarate-dependent dioxygenase FTO (Q8BGW1; by similarity)
- Pongo abelii (Sumatran orangutan) (Pongo pygmaeus abelii): FTO, Alpha-ketoglutarate-dependent dioxygenase FTO (Q5R7X0; by similarity)
- Rattus norvegicus (Rat): Fto, Alpha-ketoglutarate-dependent dioxygenase FTO (Q2A121; by similarity)
- Xenopus laevis (African clawed frog): fto, Alpha-ketoglutarate-dependent dioxygenase FTO (Q68F54; by similarity)

Literature: PMID:30197295

These participants make up RHEA:57904: a 5'-end (N(7)-methyl 5'-triphosphoguanosine)-(N(6),2'-O-dimethyladenosine) in U6 snRNA + 2-oxoglutarate + O2 = a 5'-end (N(7)-methyl 5'-triphosphoguanosine)-(2'-O-methyladenosine) in U6 snRNA + formaldehyde + succinate + CO2
